Target: G6PC3
Organism: Homo sapiens
Identifier: Q9BUM1
Protein name: Glucose-6-phosphatase 3

Regulation collected from pathway and interaction resources:
1. Transcription factors without a cited paper, each regulates transcription of G6PC3: HNF4A [KEGG, PAZAR, DoRothEA confidence A]
2. hsa-miR-122a;hsa-miR-122 targets the mRNA of G6PC3 [miRTarBase; PMID 19296470]

Intercellular roles and location: intracellular, transmembrane